L-cysteine biosynthesis in Xanthomonas euvesicatoria pv. vesicatoria (strain 85-10) (Xanthomonas campestris pv. vesicatoria)

Class: Amino-acid biosynthesis

Sub-pathway: L-cysteine from L-serine
Step 1 of 2: Serine O-succinyltransferase, gene metX (XCV2531), UniProt Q3BSK1, EC 2.3.1.-
  succinyl-CoA + L-serine = O-succinyl-L-serine + CoA [RHEA:52820]
  Location: Cytoplasm
  Function: Transfers a succinyl group from succinyl-CoA to L-serine, forming succinyl-L-serine.
  Evidence for the pathway: by sequence model
